# IV3GalNAcb-Gb4Cer
KEGG glycan G00096
Also called: (Gal)2 (GalNAc)2 (Glc)1 (Cer)1

[Properties]
- Mass: 892.8 (Cer)
- Composition: (Gal)2 (GalNAc)2 (Glc)1 (Cer)1

[Pathways]
- Glycosphingolipid biosynthesis - globo and isoglobo series (map00603)

[Classification]
- Lipids > SP  Sphingolipids > SP05 Neutral glycosphingolipids > SP0502 Galalpha1-4Galbeta1-4Glc- (Globo series)
